MNXR123972: ABC-type cystine transporter

Reaction: D-cystine (MNXM17062) [side 1] + H(+) (MNXM1) [side 1] + ADP (MNXM40333) [side 1] + phosphate (MNXM9) [side 1] = D-cystine (MNXM17062) [side 2] + ATP (MNXM3) [side 1] + H2O (WATER) [side 1]
Mass and charge balanced. Transport between compartments.
Compounds:
- D-cystine (MNXM17062; chebi:35494), C6H12N2O4S2, charge 0, SMILES N[C@H](CSSC[C@@H](N)C(=O)O)C(=O)O
- H(+) (MNXM1; mnx:PROTON), H, charge 1, SMILES [H+]
- ADP (MNXM40333; chebi:456216), C10H12N5O10P2, charge -3, SMILES NC1=NC=NC2=C1N=CN2[C@@H]1O[C@H](COP(=O)([O-])OP(=O)([O-])[O-])[C@@H](O)[C@H]1O
- phosphate (MNXM9; chebi:43474), HO4P, charge -2, SMILES [H]OP(=O)([O-])[O-]
- ATP (MNXM3; chebi:30616), C10H12N5O13P3, charge -4, SMILES NC1=NC=NC2=C1N=CN2[C@@H]1O[C@H](COP(=O)([O-])OP(=O)([O-])OP(=O)([O-])[O-])[C@@H](O)[C@H]1O
- H2O (WATER; mnx:WATER), H2O, charge 0, SMILES [H]O[H]
EC numbers: 7.4.2.12 (ABC-type cystine transporter)

The same reaction in each source database:
- MetaCyc TRANS-RXN-290: D-cystine [outside] + ATP [inside] + H2O [inside] => D-cystine [inside] + ADP [inside] + phosphate [inside] + H+ [inside]
- ModelSEED rxn42774: H2O [inside] + ATP [inside] + D-cystine [outside] = ADP [inside] + Phosphate [inside] + H+ [inside] + D-cystine [inside]
